Dolichyl-phosphate beta-glucosyltransferase (gene ALG5, UniProt Q9Y673, HMDBP00981, locus 13q13.3); also called Asparagine-linked glycosylation protein 5 homolog, DolP-glucosyltransferase

Organism: Homo sapiens
Type: enzyme
EC: 2.4.1.117
Location: Endoplasmic reticulum membrane; Single-pass type II membrane protein
General function: Cell wall/membrane/envelope biogenesis
Domains: Glycos_transf_2 (PF00535)

Reactions:
reaction R01005 (experimental data)

Pathways:
N-Glycan biosynthesis (map00510); protein glycosylation

Associated metabolites:
Uridine diphosphate glucose; Uridine 5'-diphosphate; Dolichyl b-D-glucosyl phosphate; Dolichol phosphate; Dolichol-20

Gene Ontology:
Biological process: protein N-linked glycosylation via asparagine; dolichol-linked oligosaccharide biosynthetic process; post-translational protein modification; determination of left/right symmetry
Cellular component: endoplasmic reticulum membrane; integral to membrane
Molecular function: oligosaccharyl transferase activity; dolichyl-phosphate beta-glucosyltransferase activity

References:
PMID 15489334, PMID 11042152, PMID 15057823, PMID 10359825